One subsystem of Curated model of A. baumannii AYE (BioModels MODEL2406250007), a genome-scale metabolic model of Acinetobacter baumannii AYE: 12 reactions and 12 genes.

1. Cystathionine b-lyase, EC 4.4.1.8
   L-Cystathionine + H2O => L-Homocysteine + Ammonium + Pyruvate  (cytosol)
   Genes: ABAYE_RS02540
   Rhea 13967, 13965; KEGG R01286; MetaNetX MNXR96469

2. Methionine synthase, EC 2.1.1.13
   5-Methyltetrahydrofolate + L-Homocysteine <=> H+ + L-Methionine + 5,6,7,8-Tetrahydrofolate  (cytosol)
   Genes: ABAYE_RS14075
   Rhea 11173, 11175; KEGG R00946; MetaNetX MNXR101481

3. Methionyl-tRNA synthetase, EC 6.1.1.10
   ATP + L-Methionine + TRNA(Met) => AMP + L-Methionyl-tRNA (Met) + Diphosphate  (cytosol)
   Genes: metG [ABAYE_RS15110]
   KEGG R03659; MetaNetX MNXR101488

4. Methionyl-tRNA formyltransferase, EC 2.1.2.9
   10-Formyltetrahydrofolate + L-Methionyl-tRNA (Met) => N-Formylmethionyl-tRNA + H+ + 5,6,7,8-Tetrahydrofolate  (cytosol)
   Genes: ABAYE_RS00675
   KEGG R03940; MetaNetX MNXR99604

5. Methionine adenosyltransferase, EC 2.5.1.6
   ATP + H2O + L-Methionine => S-Adenosyl-L-methionine + Phosphate + Diphosphate  (cytosol)
   Genes: ABAYE_RS10800
   Rhea 21082, 21081; KEGG R00177; MetaNetX MNXR101407

6. Cytosine 5 methyltransferase, EC 2.1.1.37
   S-Adenosyl-L-methionine + Cytosine <=> 5-Methylcytosine + S-Adenosyl-L-homocysteine + H+  (cytosol)
   Genes: ABAYE_RS00975
   MetaNetX MNXR97062

7. S-adenosylhomocysteine nucleosidase, EC 3.2.2.9
   S-Adenosyl-L-homocysteine + H2O <=> Adenine + S-Ribosyl-L-homocysteine  (cytosol)
   Genes: ABAYE_RS15095 or ABAYE_RS19070
   Rhea 17806, 17808; KEGG R00194; MetaNetX MNXR95625

8. MS_1
   H+ + L-Homocysteine + 5 Methyltetrahydropteroyltri L glutamate C25H36N8O12 <=> Tetrahydropteroyltri L glutamate C24H34N8O12 + L-Methionine  (cytosol)
   Genes: glyA [ABAYE_RS06300]

9. O succinylhomoserine lyase  H2S, EC 2.5.1.48, 2.5.1.-
   Hydrogen sulfide + O-Succinyl-L-homoserine <=> L-Homocysteine + Succinate  (cytosol)
   Genes: ABAYE_RS10080
   Rhea 27826, 27827; KEGG R01288; MetaNetX MNXR104382

10. O-aceytlhomoserine thiol lyase
   O Acetyl L homoserine + Hydrogen sulfide <=> Acetate + L-Homocysteine  (cytosol)
   Genes: ABAYE_RS01840

11. HCYSS2
   O Acetyl L homoserine + Reduced thioredoxin + Thiosulfate <=> Acetate + H+ + L-Homocysteine + Sulfite + Oxidized thioredoxin  (cytosol)
   Genes: ABAYE_RS01840

12. Homoserine O trans acetylase, EC 2.3.1.31
   Acetyl-CoA + L-Homoserine <=> O Acetyl L homoserine + Coenzyme A  (cytosol)
   Genes: ABAYE_RS16385
   Rhea 13701, 13703; KEGG R01776; MetaNetX MNXR100736

Genes: ABAYE_RS02540, ABAYE_RS14075, metG, ABAYE_RS00675, ABAYE_RS10800, ABAYE_RS00975, ABAYE_RS15095, ABAYE_RS19070, ABAYE_RS16385, ABAYE_RS10080, ABAYE_RS01840, glyA

Subsystem: Methionine metabolism